MNXR170161: alpha-N-acetylneuraminyl-2,3-beta-galactosyl-1,3-N-acetylgalactosaminide 6-alpha-sialyltransferase

Reaction: CMP + an alpha-Neu5Ac-(2->3)-beta-D-Gal-(1->3)-[alpha-Neu5Ac-(2->6)]-D-GlcNAc derivative = CMP-N-acetyl-beta-neuraminate + an N-acetyl-alpha-neuraminyl-(2->3)-beta-D-galactosyl-(1->3)-N-acetyl-beta-D-glucosaminyl-R
Not balanced or not checked.
Compounds:
- CMP (MNXM1103302; chebi:60377), C9H12N3O8P, charge -2, SMILES NC1=NC(=O)N([C@@H]2O[C@H](COP(=O)([O-])[O-])[C@@H](O)[C@H]2O)C=C1
- an alpha-Neu5Ac-(2->3)-beta-D-Gal-(1->3)-[alpha-Neu5Ac-(2->6)]-D-GlcNAc derivative (MNXM1133198; chebi:149714), C36H56N3O27*, charge -2, SMILES [*]OC1O[C@H](CO[C@]2(C(=O)[O-])C[C@H](O)[C@@H](NC(C)=O)[C@H]([C@H](O)[C@H](O)CO)O2)[C@@H](O)[C@H](O[C@@H]2O[C@H](CO)[C@H](O)[C@H](O[C@]3(C(=O)[O-])C[C@H](O)[C@@H](NC(C)=O)[C@H]([C@H](O)[C@H](O)CO)O3)[C@H]2O)[C@H]1NC(C)=O
- CMP-N-acetyl-beta-neuraminate (MNXM1103953; chebi:57812), C20H29N4O16P, charge -2, SMILES CC(=O)N[C@H]1[C@H]([C@H](O)[C@H](O)CO)O[C@](OP(=O)([O-])OC[C@H]2O[C@@H](N3C=CC(N)=NC3=O)[C@H](O)[C@@H]2O)(C(=O)[O-])C[C@@H]1O
- an N-acetyl-alpha-neuraminyl-(2->3)-beta-D-galactosyl-(1->3)-N-acetyl-beta-D-glucosaminyl-R (MNXM164543; metacycM:aNeuAc-23-bGal-13-bGlcNAC-R), C25H40N2O19*, charge -1, SMILES [*]O[C@@H]1O[C@H](CO)[C@@H](O)[C@H](O[C@@H]2O[C@H](CO)[C@H](O)[C@H](O[C@]3(C(=O)[O-])C[C@H](O)[C@@H](NC(C)=O)[C@H]([C@H](O)[C@H](O)CO)O3)[C@H]2O)[C@H]1NC(C)=O
EC numbers: 2.4.3.7 (alpha-N-acetylneuraminyl-2,3-beta-galactosyl-1,3-N-acetylgalactosaminide 6-alpha-sialyltransferase)

The same reaction in each source database:
- Rhea 53896: an alpha-Neu5Ac-(2->3)-beta-D-Gal-(1->3)-D-GlcNAc derivative + CMP-N-acetyl-beta-neuraminate = an alpha-Neu5Ac-(2->3)-beta-D-Gal-(1->3)-[alpha-Neu5Ac-(2->6)]-D-GlcNAc derivative + CMP + H(+)
